Ortholog: reticulocalbin-1
KEGG ortholog K23898
Symbol: RCN1

## Functional classification
  KEGG Orthology (KO) > Brite Hierarchies > Protein families: signaling and cellular processes > Domain-containing proteins not elsewhere classified
  Domain-containing proteins not elsewhere classified > EF-hand domain-containing proteins > CREC family proteins

## Genes in model organisms
  Homo sapiens (human): RCN1
  Mus musculus (house mouse): Rcn1
  Rattus norvegicus (rat): Rcn1
  Danio rerio (zebrafish): rcn1

## References
  Ozawa M. Cloning of a human homologue of mouse reticulocalbin reveals conservation of structural domains in the novel endoplasmic reticulum resident Ca(2+)-binding protein with multiple EF-hand motifs. J Biochem 117:1113-9 (1995) PMID:8586628
